Regulatory Mechanisms Maintaining Tubule-PTCs Homeostasis
Molecular mechanisms and therapeutic advances of peritubular capillary neogenesis in acute kidney injury. Yuming Ding, et al. Front Mol Biosci. 2025;12(NA). PMC12404958, F1

Schematic of Regulatory Mechanisms Maintaining Tubule-PTCs Homeostasis. The renal tubules and their surrounding PTCs network form the “tubulo-vascular unit,” a structure defined by close anatomical and functional integration that is essential for maintaining renal homeostasis, enabling efficient perfusion and substance exchange. Pericytes, mesenchymal cells embedded within the capillary basement membrane, play a critical role in preserving microvascular structural and functional integrity. Furthermore, the stability of ECs in the PTCs is dependent on the synergistic action of multiple signaling pathways, including the Angiopoietin/Tie2 and VEGF pathways

Automatic matches of the figure's words to Homo sapiens gene names (unchecked): TEC, VEGFA
